MNXR176430: 23S rRNA (adenine2503-C8)-methyltransferase

Reaction: S-adenosyl-L-homocysteine (MNXM1102167) + 5'-deoxyadenosine (MNXM1103313) + 8-methyladenine2503 in 23S rRNA (MNXM14389) + L-methionine (MNXM738804) = 2 S-adenosyl-L-methionine (MNXM1363767) + adenine2503 in 23S rRNA (MNXM9906)
Not balanced or not checked.
EC numbers: 2.1.1.224 (23S rRNA (adenine(2503)-C(8))-methyltransferase)

The same reaction in each source database:
- ModelSEED rxn22928 (23S rRNA (adenine2503-C8)-methyltransferase; Cfr (gene name); RXN-12465.c; S-adenosyl-L-methionine:23S rRNA (adenine2503-C8)-methyltransferase): 2 S-Adenosyl-L-methionine + 23S-rRNA-adenine-2503 = S-Adenosyl-homocysteine + L-Methionine + 5'-Deoxyadenosine + 23S-rRNA-8-methyladenine2503
